# 5'(3')-deoxyribonucleotidase, cytosolic type (gene NT5C, UniProt Q8TCD5, HMDBP00006); also called Cytosolic 5',3'-pyrimidine nucleotidase, Deoxy-5'-nucleotidase 1, dNT-1

Organism: Homo sapiens
EC: 3.1.3.-
Location: Cytoplasm
General function: Involved in metal ion binding
Specific function: Dephosphorylates the 5' and 2'(3')-phosphates of deoxyribonucleotides, with a preference for dUMP and dTMP, intermediate activity towards dGMP, and low activity towards dCMP and dAMP.
Domains: NT5C (PF06941)

## Reactions
reaction R00183 (experimental data)
reaction R00511 (experimental data)
reaction R00963 (experimental data)
reaction R01126 (experimental data)
reaction R01227 (experimental data)
reaction R01569 (experimental data)
reaction R01664 (experimental data)
reaction R01968 (experimental data)
reaction R02088 (experimental data)
reaction R02323 (experimental data)
reaction R02719 (experimental data)
reaction R03346 (experimental data)

## Associated metabolites
Magnesium; Deoxycytidine; Adenosine monophosphate; Adenosine; Deoxyguanosine; Cytidine; Cytidine monophosphate; Deoxyadenosine; Guanosine; Inosinic acid; Inosine; Nicotinamide ribotide; Thymidine; Uridine 5'-monophosphate; Uridine; Xanthosine; Nicotinamide riboside; Deoxyadenosine monophosphate; 2'-Deoxyguanosine 5'-monophosphate; Nicotinic acid mononucleotide; dCMP; 5-Thymidylic acid; Guanosine monophosphate; Phosphate; Xanthylic acid; Thymidine 3',5'-cyclic monophosphate; Water; Nicotinic acid ribonucleoside

## Pathways
Gemcitabine Action Pathway (SMP00446); Gemcitabine Metabolism Pathway (SMP00603); Lamivudine Metabolism Pathway (SMP00649); Nicotinate and nicotinamide metabolism (map00760); Purine metabolism (map00230); Pyrimidine metabolism (map00240)

## Gene Ontology
Biological process: pyrimidine nucleoside catabolic process; pyrimidine nucleobase metabolic process; purine nucleotide catabolic process; purine nucleobase metabolic process; pyrimidine deoxyribonucleotide catabolic process
Cellular component: cytosol; mitochondrion; nucleus
Function: phosphoric ester hydrolase activity; phosphatase activity; catalytic activity; hydrolase activity; hydrolase activity, acting on ester bonds
Molecular function: 5'-nucleotidase activity; pyrimidine nucleotide binding; metal ion binding

## References
PMID 14702039, PMID 15489334, PMID 10681516, PMID 12234672, PMID 18669648, PMID 19690332, PMID 17985935